Pdcd1: innate immunity interactions
Curated in InnateDB. Organism: Mus musculus.

- CD274 interacts with Pdcd1 (physical association). surface plasmon resonance, PMID 11015443
- Complex of 5 interactors (physical association). surface plasmon resonance, PMID 17606978
- Irf9 interacts with Pdcd1 (physical association). chromatin immunoprecipitation assay, T cell, spleen, PMID 21263073
- Nfatc1 interacts with Pdcd1 (transcriptional regulation; Pdcd1 dna). chromatin immunoprecipitation assays, T cell, T-cell lymphoma cell, PMID 18802087
- Pdcd1 interacts with Cd274 (physical association). surface plasmon resonance, PMID 12719480; surface plasmon resonance, PMID 17606978; surface plasmon resonance, PMID 21884581
- Pdcd1 interacts with Tbx21 (physical association; Pdcd1 dna). chromatin immunoprecipitation assay, T cell, PMID 21623380
- Pdcd1lg2 interacts with Pdcd1 (physical association). surface plasmon resonance, PMID 12719480